OptFlux repository model iFap484: Biosynthesis of siderophore group nonribosomal peptides
Organism: Faecalibacterium prausnitzii
2 reactions and 9 genes.

- ATP_C10H16N5O13P3 [cytosol] + H2O_H2O [cytosol] + ferric 2,3-dihydroxybenzoylserine_C10H10NO6Fe [extraorganism] => ADP_C10H15N5O10P2 [cytosol] + H+ [cytosol] + Phosphate_H3O4P [cytosol] + ferric 2,3-dihydroxybenzoylserine_C10H10NO6Fe [cytosol]. ferric 2,3-dihydroxybenzoylserine transport via ABC system (periplasm), encoded by FAEPRAA2165_01461 and FAEPRAA2165_02911 and FAEPRAA2165_03107 and FAEPRAA2165_01462 and FAEPRAA2165_01463 and FAEPRAA2165_02910 and FAEPRAA2165_03110 and FAEPRAA2165_01464 and FAEPRAA2165_03108.
- ferric 2,3-dihydroxybenzoylserine_C10H10NO6Fe => 2,3-dihydroxybenzoylserine_C10H10NO6 + Fe3+_Fe in the cytosol. release of Fe(III) from ferric 2,3-dihydroxybenzoylserine, encoded by FAEPRAA2165_01461 and FAEPRAA2165_02911 and FAEPRAA2165_03107 and FAEPRAA2165_01462 and FAEPRAA2165_01463 and FAEPRAA2165_02910 and FAEPRAA2165_03110 and FAEPRAA2165_01464 and FAEPRAA2165_03108.

Genes: FAEPRAA2165_01461, FAEPRAA2165_02911, FAEPRAA2165_03107, FAEPRAA2165_01462, FAEPRAA2165_01463, FAEPRAA2165_02910, FAEPRAA2165_03110, FAEPRAA2165_01464, FAEPRAA2165_03108